NADH to cytochrome bd oxidase electron transfer I

Organism: Escherichia coli K-12 MG1655
Source: EcoCyc 27.1

Identifier: PWY0-1334
Pathway class: Aerobic Respiration; Electron Transfer
Evidence: experimental
References: PMID 6387427, 9230919, 30361388, 1850294, 8491720, 2172211

Summary:
In the respiratory chain formed by NADH dehydrogenase I (NDH-I) and cytochrome bd oxidase the transfer of electrons from NADH to oxygen is coupled to the generation of a proton-motive force across the cytoplasmic membrane. By analogy to the related enzyme from mitochondria, NDH-I is thought to function as a proton pump translocating 4H+ per NADH oxidised (2e-) [H+/e- = 2] however a lower ratio of 3H+/2e- has also been proposed [PMID 8892824, 22392981]. Cytochrome bd oxidase translocates 1 H+/e- by means of an oriented redox loop [PMID 1850294].

During glucose limited aerobic growth E. coli directs electron flux through both NADH dehydrogenase II (NDH-II) and NDH-I [PMID 8491720]. Electron transport from NADH to oxygen is not affected in a strain lacking NDH-I but is significantly reduced in a strain lacking NDH-II which suggests that NDH-II is used preferentially in aerobic respiration [PMID 9063459].

Cytochrome bd oxidase is expressed under oxygen-limiting conditions [PMID 2172211, 8576043] unlike cytochrome bo oxidase which is expressed when oxygen levels are high [PMID 6365921]. E. coli K-12 also contains a second bd-type cytochrome (cytochrome bd-II ubiquinol:oxygen oxidoreductase) encoded by the appBC genes. The physiological role of cytochrome bd-II is uncertain although it is able to generate PMF via a mechanism similar to cytochrome bd-I [PMID 21987791].

Steps:
1. NADH [in] + 5 H+ [in] + an ubiquinone <=> 4 H+ [out] + NAD+ [in] + an ubiquinol (EC 7.1.1.2; NADH-DEHYDROG-A-RXN; location: inner membrane (sensu Gram-negative Bacteria))
   enzyme: NADH:ubiquinone oxidoreductase (H+-transporting), encoded by nuoB (b2287) + nuoC (b2286) + nuoE (b2285) + nuoF (b2284) + nuoG (b2283) + nuoI (b2281) + nuoN (b2276) + nuoM (b2277) + nuoL (b2278) + nuoK (b2279) + nuoJ (b2280) + nuoH (b2282) + nuoA (b2288); cofactors: Mg2+, [2Fe-2S] iron-sulfur cluster, [4Fe-4S] iron-sulfur cluster, Ca2+, FMN; activated by K+; inhibited by La3+, myxothiazol, Zn2+ (mixed), 3-undecyl-2-hydroxyl-1,4-naphthoquinone, NAD+ (competitive), o-phenanthroline, piericidin A, capsaicin; Km NADH 5 µM; evidence: experimental, PMID 10587449, 3122832, 2679883, 8366049, 8387992, 10978175, 11997136, 15938640, 17722886, 14970214, 19061856, 19261245, 25238255. Note: The reaction is reversible in vitro [PMID 4156832], but physiologically unidirectional. The physiological electron acceptor is expected to be ubiquinone-8.  The Km for ubiquinone-2 is 2 µM [PMID 9485311], and for decylubiquinone, 10 µM [PMID 10587449].  The Ki for piericidin A is 45 nM [PMID 10587449].
2. oxygen [in] + 4 H+ [in] + 2 ubiquinol => 2 H2O [in] + 2 ubiquinone + 4 H+ [out] (EC 7.1.1.7; RXN0-5266; location: inner membrane (sensu Gram-negative Bacteria))
   enzyme: cytochrome bd-I ubiquinol oxidase, encoded by cydH (b4602) + cydX (b4515) + cydB (b0734) + cydA (b0733); cofactors: heme d, heme b; activated by a cardiolipin, a phospholipid; inhibited by microcin J25, nitric oxide (competitive), carbon monoxide (competitive), hydroxylamine, aurachin D, piericidin A, azide, a gramicidin, hydroxyquinoline N oxide, potassium cyanide, aurachin C; Km oxygen 0.38 µM; evidence: experimental, PMID 6321507, 2414286
   enzyme: cytochrome bd-II terminal oxidase, encoded by appX (b4592) + appB (b0979) + appC (b0978); cofactors: heme d, heme b; inhibited by carbon monoxide (competitive), aurachin D; evidence: experimental, PMID 21987791, 8626304

Genes (20): nuoB, nuoC, nuoE, nuoF, nuoG, nuoI, nuoN, nuoM, nuoL, nuoK, nuoJ, nuoH, nuoA, cydH, cydX, cydB, cydA, appX, appB, appC
